Biosynthesis of heronamide A, heronamide B, heronamide C, heronamide D and 2 more in Streptomyces sp. SCSIO 03032

Organism: Streptomyces sp. SCSIO 03032 (NCBI taxon 2878388)
Biosynthetic class: NRPS, Type I; PKS
Locus: KP742963.1
Annotation: completeness unknown, quality questionable.

Compounds
- heronamide A: C29H39NO4, 465.2879 Da; SMILES [H][C@]12\C=C/C=C(C)/[C@@]3([H])[C@H](O)[C@H](O)C=C[C@]3([H])\C=C(C)\[C@@]1([H])[C@]1([H])[C@@H](O)C[C@@H](C\C=C\C=C\CCC)N1C2=O; bioactivity: antifungal; database ids npatlas:NPA02271, pubchem:102257463
- heronamide B: C29H39NO3, 449.2930 Da; SMILES CCC/C=C/C=C/C[C@@H]1C[C@@H]2/C=C/C(=C\[C@@H]3C=C[C@@H]([C@@H]([C@H]3/C(=C/C=C/[C@H]2C(=O)N1)/C)O)O)/C; bioactivity: antifungal; database ids pubchem:102257462
- heronamide C: C29H39NO3, 449.2930 Da; SMILES CCC\C=C\C=C\C[C@@H]1C\C=C\C=C(/C)\C=C\C=C/[C@H](O)[C@H](O)\C=C(/C)\C=C\C=C\C(=O)N1; bioactivity: antifungal; database ids npatlas:NPA02588, pubchem:102257461
- heronamide D: C27H35NO4, 437.2566 Da; SMILES [H][C@]12\C=C/C=C(C)/[C@@]3([H])[C@H](O)[C@H](O)C=C[C@]3([H])\C=C(C)\[C@@]1([H])[C@]1([H])[C@@H](O)C[C@@H](CC=CC=CC)N1C2=O; bioactivity: antifungal; database ids npatlas:NPA011575, pubchem:102362803
- heronamide E: C27H35NO3, 421.2617 Da; SMILES [H][C@]12C[C@@H](CC=CC=CC)NC(=O)[C@]1([H])\C=C\C=C(C)\[C@@]1([H])[C@H](O)[C@H](O)C=C[C@]1([H])\C=C(/C)\C=C\2; bioactivity: antifungal; database ids npatlas:NPA018373, pubchem:76332081
- heronamide F: C27H35NO3, 421.2617 Da; SMILES C\C=C\C=C\C[C@@H]1C\C=C\C=C(/C)\C=C\C=C/[C@@H](O)[C@@H](O)\C=C(/C)\C=C\C=C\C(=O)N1; bioactivity: antifungal; database ids npatlas:NPA06236, pubchem:76332081

Genes, in cluster order
- AKD43748.1 (256 aa, - strand): methyltransferase. predicted role: biosynthetic, additional
- AKD43749.1 (180 aa, + strand): transcriptional regulator. predicted role: regulatory
- AKD43750.1 (370 aa, - strand): HerI. predicted role: biosynthetic, additional; domains DAO
- AKD43751.1 (694 aa, - strand): HerC. predicted role: biosynthetic, additional; domain order PKS_KR - PKS_PP
- AKD43752.1 (187 aa, - strand): HerU
- AKD43753.1 (3555 aa, - strand): HerB. predicted role: biosynthetic; domain order PKS_PP - PKS_KS(Modular-KS) - PKS_AT - PKS_DH - PKS_KR - PKS_PP - PKS_KS(Modular-KS) - PKS_AT - PKS_DH - PKS_KR - PKS_PP
- AKD43754.1 (532 aa, - strand): HerJ. predicted role: biosynthetic, additional; domain order AMP-binding
- AKD43755.1 (313 aa, + strand): HerK. predicted role: biosynthetic, additional; domain order PKS_AT
- AKD43756.1 (78 aa, - strand): HerS. predicted role: biosynthetic, additional; domain order PP-binding
- AKD43757.1 (504 aa, + strand): HerL. predicted role: biosynthetic, additional; domain order AMP-binding
- AKD43758.1 (198 aa, - strand): HerM. predicted role: regulatory
- AKD43759.1 (520 aa, + strand): HerN. predicted role: transport
- AKD43760.1 (415 aa, - strand): HerO. predicted role: biosynthetic, additional; domains p450
- AKD43761.1 (3376 aa, - strand): HerD. predicted role: biosynthetic; domain order PKS_KS(Modular-KS) - PKS_AT - PKS_DH - PKS_KR - PKS_PP - PKS_KS(Modular-KS) - PKS_AT - PKS_DH - PKS_KR - ACP - PKS_Docking_Cterm
- AKD43762.1 (311 aa, - strand): HerP. predicted role: biosynthetic, additional; domains PF00561, Abhydrolase_6
- AKD43763.1 (1997 aa, - strand): HerG. predicted role: biosynthetic; domain order PKS_KS(Modular-KS) - PKS_AT - PKS_DH - PKS_KR - PKS_PP - Thioesterase
- AKD43764.1 (3389 aa, - strand): HerF. predicted role: biosynthetic; domain order PKS_Docking_Nterm - PKS_KS(Modular-KS) - PKS_AT - PKS_DH - PKS_KR - PKS_PP - PKS_KS(Modular-KS) - PKS_AT - PKS_DH - PKS_KR - PKS_PP - PKS_Docking_Cterm
- AKD43765.1 (1649 aa, - strand): HerE. predicted role: biosynthetic; domain order PKS_Docking_Nterm - PKS_KS(Modular-KS) - PKS_AT - PKS_DH - PKS_KR - PKS_PP - PKS_Docking_Cterm
- AKD43766.1 (946 aa, + strand): HerR. predicted role: regulatory
- AKD43767.1 (966 aa, + strand): HerH. predicted role: regulatory
- AKD43768.1 (4620 aa, + strand): HerA1. predicted role: biosynthetic; domain order PKS_KS(Hybrid-KS) - PKS_AT - PKS_PP - PKS_KS(Modular-KS) - PKS_AT - PKS_DH - PKS_KR - PKS_PP - PKS_KS(Modular-KS) - PKS_AT - PKS_DH - PKS_KR - ACP - PKS_Docking_Cterm
- AKD43769.1 (1048 aa, + strand): HerA2. predicted role: biosynthetic; domain order PKS_Docking_Nterm - PKS_KS(Modular-KS) - PKS_AT - PKS_DH
- AKD43770.1 (146 aa, + strand): hypothetical protein
- AKD43771.1 (383 aa, + strand): transcriptional regulator

References: PMID 26194087